# 19q13.32
Organism: Homo sapiens
Source: CancerGeneCensus, chr band

Members (4):
ARHGAP35, BCL3, CBLC, ERCC2